A compound

Properties:
* Formula: C15H24N5O13P3
* Exact mass: 575.0583
* Mol weight: 575.30

Reactions:
* Dimethylallyl diphosphate + ATP <=> this compound + Diphosphate (R08051, EC 2.5.1.112)
* this compound + [Reduced NADPH---hemoprotein reductase] + Oxygen <=> trans-Zeatin riboside triphosphate + [Oxidized NADPH---hemoprotein reductase] + H2O (R08053)
* this compound + H2O <=> Isopentenyladenosine-5'-diphosphate + Orthophosphate (R08061)

Pathways:
* Zeatin biosynthesis (map00908)
* Metabolic pathways (map01100)
* Biosynthesis of secondary metabolites (map01110)

Name of this compound: Isopentenyladenosine-5'-triphosphate
KEGG compound C16424
Also called: Isopentenyl-ATP; N6-(Dimethylallyl)adenosine 5'-triphosphate; N6-Prenyladenosine 5'-triphosphate

Cross-references:
* PubChem: 47205722
* ChEBI: 71679
* J-GLOBAL: J2.802.615C
